Acyl-[acyl-carrier-protein]--UDP-N-acetylglucosamine O-acyltransferase (gene LPXA, UniProt A8Z6P9, HMDBP13741); also called UDP-N-acetylglucosamine acyltransferase

Organism: Campylobacter concisus 13826
EC: 2.3.1.129
Specific function: Involved in the biosynthesis of lipid A, a phosphorylated glycolipid that anchors the lipopolysaccharide to the outer membrane of the cell.
Domains: Hexapep; (PF00132), Acetyltransf_11 (PF13720)

Pathways
Cationic antimicrobial peptide (CAMP) resistance (map01503); lipid IV(A) biosynthesis; Lipopolysaccharide biosynthesis (map00540)

Associated metabolites
Lipopolysaccharide

Gene Ontology
Biological process: lipid A biosynthetic process
Cellular component: cytoplasm
Molecular function: acyl-[acyl-carrier-protein]-UDP-N-acetylglucosamine O-acyltransferase activity